Spermidine biosynthesis in Parasynechococcus marenigrum (strain WH8102)

Class: Amine and polyamine biosynthesis

Sub-pathway: spermidine from putrescine
Step 1 of 1: Polyamine aminopropyltransferase, gene speE (SYNW2421), UniProt Q7U3L0, EC 2.5.1.16
  S-adenosyl 3-(methylsulfanyl)propylamine + putrescine = S-methyl-5'-thioadenosine + spermidine + H(+) [RHEA:12721]
  Location: Cytoplasm
  Function: Catalyzes the irreversible transfer of a propylamine group from the amino donor S-adenosylmethioninamine (decarboxy-AdoMet) to putrescine (1,4-diaminobutane) to yield spermidine.
  Evidence for the pathway: by sequence model
